EC 1.17.5.3: formate dehydrogenase-N (BRENDA)
Synonyms: EC 1.1.5.6, Fdh-N, Fdn-N, fdnGHI, formate dehydrogenase N, formate dehydrogenase-N, nitrate inducible Fdn, nitrate inducible formate dehydrogenase, nitrate-inducible formate dehydrogenase
MetaCyc pathways: formate to dimethyl sulfoxide electron transfer; formate to nitrite electron transfer; formate to trimethylamine N-oxide electron transfer; nitrate reduction III (dissimilatory)

Protein:
- Wolinella succinogenes, Escherichia coli, Escherichia coli K-12, Fusarium oxysporum [Unden 1983, Jormakka 2002b, Simon 2008, Li 1992, Punginelli 2004, Uchimura 2002, Enoch 1975, Berg 1991b, Zorn 2013]
- fdnG (P24183), fdnH (P0AAJ3), fdnI (P0AEK7) (P24183: subunit alpha, P0AAJ3: subunit beta, P0AEK7: subunit gamma); Escherichia coli [Jormakka 2002a]
- fdnG (P24183), fdnH (P0AAJ3), fdnI (P0AEK7) (P24183: subunit alpha, P0AAJ3: subunit beta, and P0AEK7: subunit gamma); Escherichia coli K-12 [Berg 1991a]

Natural substrates and products:
- the mRNA specifying the first 17 codons of fdnG forms a stable stem-loop structure that is important in modulating FDH-N translation; Escherichia coli [Punginelli 2004]
- formate + a quinone -> CO2 + a quinol (in the proton motive system of the formate dehydrogenase the donor oxidation and quinone reduction sites are located at opposite sides of the membrane. The formate dehydrogenase (Fdh-N or FdnGHI complex) and nitrate reductase A (NarA or NarGHI complex) together form the paradigmatic Fdh-Nar full redox loop); Escherichia coli [Simon 2008]
- formate + a quinone -> CO2 + a quinol (the fungal formate dehydrogenase can supply electrons via quinol/quinone pool to nitrate reductase A); Fusarium oxysporum [Uchimura 2002]
- formate + a quinone -> CO2 + a quinol (the synthesis of formate dehydrogenase-N and nitrate reductase is coordinately regulated by anaerobiosis and nitrate. Upstream sequence elements required for nitrate and anaerobic induction of fdn (formate dehydrogenase-N) operon expression are localized); Escherichia coli K-12 [Li 1992]
- formate + menaquinone -> ?; Wolinella succinogenes [Unden 1983]
- formate + menaquinone -> CO2 + menaquinol (Fdh-N and dissimilatory nitrate reductase (Nar) can form a redox loop where proton motive force generation is best described as the sum of the following two effects. 1. Two protons, which are taken up from the cytoplasm at the Fdh-N menaquinone reduction site, are translocated across the membrane and released to the periplasm from the menaquinol oxidation site in Nar. 2. Two electrons are transferred from the formate oxidation site in periplasm to the NO3- reduction site in cytoplasm. This is not accompanied by an actual proton translocation across the membrane but generates a membrane potential, which is equivalent to 2 H+ translocation across the membrane. The result is consistent with the measured ratio of proton translocation to electron transfer in this system. In the catalytic site, the Mo directly takes up electrons from the bound substrate. These electrons are transferred to the beta subunit though the [4Fe4S] cluster (FeS-0) in the alpha subunit. The four [4Fe-4S] clusters in the beta subunit, which are aligned in the order of FeS-1, FeS-4, FeS-2, and FeS-3, connect the alpha and gamma subunits like an electric wire. From FeS-3 of the beta subunit, electrons are transferred to heme bP (P for periplasm) in the gamma subunit and then across the membrane to heme bC (C for cytoplasm). Menaquinone binds to a histidine ligand (Hisg169) of heme bC and can directly accept electrons through this residue. The electron transfer from formate (standard redox potential, 2420 mV) to menaquinone (275 mV) is a highly exergonic reaction, allowing the electron transfer against the membrane potential); Escherichia coli [Jormakka 2002a]

Substrates and products:
- formate + 2,3-dimethoxy-5-methyl-6-(farnesylfarnesyl)-1,4-benzoquinone -> CO2 + ?; Escherichia coli [Enoch 1975]
- formate + 2,3-dimethyl-1,4-naphthoquinone -> CO2 + 2,3-dimethyl-l,4-naphthoquinol; Wolinella succinogenes [Unden 1983]
- formate + 2,6-dichlorophenolindophenol -> CO2 + reduced 2,6-dichlorophenolindophenol; Escherichia coli [Zorn 2013]
- formate + 2,6-dichlorophenolindophenol => CO2 + reduced 2,6-dichlorophenolindophenol (dichlorophenylindophenol reduction in presence of phenazine methosulfate); Escherichia coli [Enoch 1975]
- formate + benzyl viologen -> CO2 + reduced benzyl viologen; Wolinella succinogenes, Escherichia coli [Unden 1983, Enoch 1975]
- formate + ferricyanide -> CO2 + ferrocyanide + H+; Escherichia coli [Enoch 1975]
- formate + menaquinone -> CO2 + menaquinol; Escherichia coli [Jormakka 2002a]
- formate + methyl viologen => CO2 + reduced methyl viologen; Escherichia coli [Enoch 1975]
- formate + methylene blue -> CO2 + reduced methylene blue; Escherichia coli [Enoch 1975]
- formate + nitroblue tetrazolium -> CO2 + reduced nitroblue tetrazolium; Escherichia coli [Enoch 1975]

Cofactors:
- bis(molybdopterin guanine dinucleotide)molybdenum cofactor (the structure demonstrates 11 redox centers, including molybdopterin-guanine dinucleotides, five [4Fe-4S] clusters, two heme b groups, and a menaquinone analog. These redox centers are aligned in a single chain, which extends almost 90 A through the enzyme. In the catalytic site, the Mo directly takes up electrons from the bound substrate. These electrons are transferred to the beta subunit through the [4Fe4S] cluster (FeS-0) in the alpha subunit. The four [4Fe-4S] clusters in the beta subunit, which are aligned in the order of FeS-1, FeS-4, FeS-2, and FeS-3, connect the alpha and gamma subunits like an electric wire. From FeS-3 of the beta subunit, electrons are transferred to heme bP (P for periplasm) in the gamma subunit and then across the membrane to heme bC (C for cytoplasm). Menaquinone binds to a histidine ligand (Hisg169) of heme bC and can directly accept electrons through this residue); Escherichia coli [Jormakka 2002a]
- cytochrome b (the low-potential cytochrome b of the formate dehydrogenase complex is an essential component in the electron transport from formate to menaquinone. The 25000 Da subunit represents cytochrome b); Wolinella succinogenes [Unden 1983]
- cytochrome b556 (FdnI encodes cytochrome b556); Escherichia coli K-12 [Berg 1991a]
- heme (the enzyme contains (in relative molar amounts): 1.0 heme, 0.95 molybdenum, 0.96 selenium, 14 non-heme iron, and 13 acid-labile sulfide); Escherichia coli [Enoch 1975]
- heme b (the structure demonstrates 11 redox centers, including molybdopterin-guanine dinucleotides, five [4Fe-4S] clusters, two heme b groups, and a menaquinone analog. These redox centers are aligned in a single chain, which extends almost 90 A through the enzyme. In the catalytic site, the Mo directly takes up electrons from the bound substrate. These electrons are transferred to the beta subunit through the [4Fe4S] cluster (FeS-0) in the alpha subunit. The four [4Fe-4S] clusters in the beta subunit, which are aligned in the order of FeS-1, FeS-4, FeS-2, and FeS-3, connect the alpha and gamma subunits like an electric wire. From FeS-3 of the beta subunit, electrons are transferred to heme bP (P for periplasm) in the gamma subunit and then across the membrane to heme bC (C for cytoplasm). Menaquinone binds to a histidine ligand (Hisg169) of heme bC and can directly accept electrons through this residue); Escherichia coli [Jormakka 2002a]
- menaquinone (the structure demonstrates 11 redox centers, including molybdopterin-guanine dinucleotides, five [4Fe-4S] clusters, two heme b groups, and a menaquinone analog. These redox centers are aligned in a single chain, which extends almost 90 A through the enzyme. In the catalytic site, the Mo directly takes up electrons from the bound substrate. These electrons are transferred to the beta subunit through the [4Fe4S] cluster (FeS-0) in the alpha subunit. The four [4Fe-4S] clusters in the beta subunit, which are aligned in the order of FeS-1, FeS-4, FeS-2, and FeS-3, connect the alpha and gamma subunits like an electric wire. From FeS-3 of the beta subunit, electrons are transferred to heme bP (P for periplasm) in the gamma subunit and then across the membrane to heme bC (C for cytoplasm). Menaquinone binds to a histidine ligand (Hisg169) of heme bC and can directly accept electrons through this residue); Escherichia coli [Jormakka 2002a]
- molybdopterin; Escherichia coli [Zorn 2013]

Metals and ions:
- contains neither FAD nor FMN; Escherichia coli [Enoch 1975]
- Fe (the enzyme contains (in relative molar amounts): 1.0 heme, 0.95 molybdenum, 0.96 selenium, 14 non-heme iron, and 13 acid-labile sulfide); Escherichia coli [Enoch 1975]
- Fe (the structure demonstrates 11 redox centers, including molybdopterin-guanine dinucleotides, five [4Fe-4S] clusters, two heme b groups, and a menaquinone analog. These redox centers are aligned in a single chain, which extends almost 90 A through the enzyme); Escherichia coli [Jormakka 2002a]
- Mo (molybdenum-containing enzyme); Escherichia coli [Jormakka 2002b]
- Mo (the enzyme contains (in relative molar amounts): 1.0 heme, 0.95 molybdenum, 0.96 selenium, 14 non-heme iron, and 13 acid-labile sulfide); Escherichia coli [Enoch 1975]
- Se (the enzyme contains (in relative molar amounts): 1.0 heme, 0.95 molybdenum, 0.96 selenium, 14 non-heme iron, and 13 acid-labile sulfide. The alpha polypeptide contains significant amounts of selenium); Escherichia coli [Enoch 1975]
- Se (the enzyme contains selenocysteine. Both stability and specific nucleotide sequences of a mRNA stem-loop likely contribute to the appropriate mRNA context for selenocysteine incorporation into the fdnG gene product); Escherichia coli K-12 [Berg 1991b]

Inhibitors (-):
- azide; Escherichia coli [Enoch 1975]
- cyanide; Escherichia coli [Enoch 1975]
- iodoacetamide; Escherichia coli [Enoch 1975]
- O2; Escherichia coli [Enoch 1975]
- p-hydroxymercuribenzoate; Escherichia coli [Enoch 1975]

KM:
- 0.12 mM for formate (30°C, per mol of heme); Escherichia coli [Enoch 1975]

kcat:
- 563 s-1 for formate (30°C, per mol of heme); Escherichia coli [Enoch 1975]

Specific activity:
- 196 µmol/min/mg; Escherichia coli [Enoch 1975]

Localisation:
- membrane (alpha and beta subunits of Fdh-N are on the periplasmic side of the membrane); Escherichia coli [Jormakka 2002a]
- membrane (bound to); Escherichia coli, Fusarium oxysporum [Jormakka 2002b, Uchimura 2002, Enoch 1975]
- membrane (bound to. The FdnG subunit carries a Tat-dependent signal peptide, which localizes the protein complex to the periplasmic side of the membrane); Escherichia coli [Punginelli 2004]
- membrane (in the proton motive system of the formate dehydrogenase the donor oxidation and quinone reduction sites are located at opposite sides of the membrane); Escherichia coli [Simon 2008]

Subunits:
- x * 110000 (alpha) + x * 32000 (beta) + x * 20000 (gamma), the molar ratio of alpha:beta:gamma is 1:1.2:0.55, SDS-PAGE; Escherichia coli [Enoch 1975]
- x * 110000 + x * 25000 + x * 20000, SDS-PAGE; Wolinella succinogenes [Unden 1983]
- trimer (alpha and beta subunits of Fdh-N are on the periplasmic side of the membrane); Escherichia coli [Jormakka 2002a]

Molecular weight:
- the complete nucleotide sequence of the formate dehydrogenase-N structural gene operon is reported; Escherichia coli K-12 [Berg 1991a]
- 110000 Da (x * 110000 (alpha) + x * 32000 (beta) + x * 20000 (gamma), the molar ratio of alpha:beta:gamma is 1:1.2:0.55, SDS-PAGE); Escherichia coli [Enoch 1975]
- 110000 Da (x * 110000 + x * 25000 + x * 20000, SDS-PAGE); Wolinella succinogenes [Unden 1983]
- 20000 Da (x * 110000 (alpha) + x * 32000 (beta) + x * 20000 (gamma), the molar ratio of alpha:beta:gamma is 1:1.2:0.55, SDS-PAGE); Escherichia coli [Enoch 1975]
- 20000 Da (x * 110000 + x * 25000 + x * 20000, SDS-PAGE); Wolinella succinogenes [Unden 1983]
- 25000 Da (x * 110000 + x * 25000 + x * 20000, SDS-PAGE); Wolinella succinogenes [Unden 1983]
- 32000 Da (x * 110000 (alpha) + x * 32000 (beta) + x * 20000 (gamma), the molar ratio of alpha:beta:gamma is 1:1.2:0.55, SDS-PAGE); Escherichia coli [Enoch 1975]
- 590000 Da (gel filtration); Escherichia coli [Enoch 1975]

Thermal stability:
- 60 °C (pH 8.5, 0.75 M Tris-HCl, anaerobic condition, stable for 15 min); Escherichia coli [Enoch 1975]

Oxidation stability:
- formate dehydrogenase activity is lost when the enzyme is exposed to oxygen. This instability is enhanced in low ionic strength buffers, detergents, at temperatures above 0°C, and at pH greater than 7; Escherichia coli [Enoch 1975]
- formate dehydrogenase is extremely sensitive to inactivation by oxygen in the presence of formate. Purified formate dehydrogenase is completely inactivated by aerobic incubation in 75 mM sodium phosphate, pH 7, for 1 h at 20°C in the presence of 50 mM formate, while only 40% of the activity is lost when the same incubation is carried out in the absence of formate. No activity is lost when the same incubation is carried out anaerobically even in the presence of formate; Escherichia coli [Enoch 1975]

Crystal structure:
- crystal structure at 1.6 A; Escherichia coli [Jormakka 2002a]
- hanging-drop vapour-diffusion technique. Crystals of Fdh-N belong to the cubic space group P2(1)3, with unit-cell parameters a = b = c = 203.0 A; Escherichia coli [Jormakka 2002b]

Purification:
- ammonium sulfate precipitation, butyl Sepharose column chromatography, and Sephacryl S400 gel filtration; Escherichia coli [Zorn 2013]

Names used:
- Fdh-N; Escherichia coli [Simon 2008, Punginelli 2004, Zorn 2013]
- Fdn-N; Escherichia coli [Jormakka 2002a]
- fdnGHI; Escherichia coli, Escherichia coli K-12 [Simon 2008, Berg 1991a]
- formate dehydrogenase N; Escherichia coli [Punginelli 2004]
- formate dehydrogenase-N; Escherichia coli, Escherichia coli K-12 [Jormakka 2002a, Jormakka 2002b, Li 1992, Berg 1991a]
- nitrate inducible Fdn; Escherichia coli [Jormakka 2002a]
- nitrate inducible formate dehydrogenase; Escherichia coli [Jormakka 2002a]
- nitrate-inducible formate dehydrogenase; Escherichia coli K-12 [Berg 1991b]

References:
[Unden 1983] Unden, G.; Kroeger, A. Low-potential cytochrome b as an essential electron-transport component of menaquinone reduction by formate in Vibrio succinogenes (1983), Biochim. Biophys. Acta, 725, 325-331.
[Jormakka 2002a] Jormakka, M.; Toernroth, S.; Byrne, B.; Iwata, S. Molecular basis of proton motive force generation: structure of formate dehydrogenase-N (2002), Science, 295, 1863-1868.
[Jormakka 2002b] Jormakka, M.; Törnroth, S.; Abramson, J.; Byrne, B.; Iwata, S. Purification and crystallization of the respiratory complex formate dehydrogenase-N from Escherichia coli (2002), Acta Crystallogr. Sect. D, 58, 160-162.
[Simon 2008] Simon, J.; van Spanning, R.J.; Richardson, D.J. The organisation of proton motive and non-proton motive redox loops in prokaryotic respiratory systems (2008), Biochim. Biophys. Acta, 1777, 1480-1490.
[Li 1992] Li, J.; Stewart, V.J. Localization of upstream sequence elements required for nitrate and anaerobic induction of fdn (formate dehydrogenase-N) operon expression in Escherichia coli K-12 (1992), J. Bacteriol., 174, 4935-4942.
[Punginelli 2004] Punginelli, C.; Ize, B.; Stanley, N.R.; Stewart, V.; Sawers, G.; Berks, B.C.; Palmer, T. mRNA secondary structure modulates translation of Tat-dependent formate dehydrogenase N (2004), J. Bacteriol., 186, 6311-6315.
[Uchimura 2002] Uchimura, H.; Enjoji, H.; Seki, T.; Taguchi, A.; Takaya, N.; Shoun, H. Nitrate reductase-formate dehydrogenase couple involved in the fungal denitrification by Fusarium oxysporum (2002), J. Biochem., 131, 579-586.
[Enoch 1975] Enoch, H.G.; Lester, R.L. The purification and properties of formate dehydrogenase and nitrate reductase from Escherichia coli (1975), J. Biol. Chem., 250, 6693-7705.
[Berg 1991a] Berg, B.L.; Li, J.; Heider, J.; Stewart, V. Nitrate-inducible formate dehydrogenase in Escherichia coli K-12. I. Nucleotide sequence of the fdnGHI operon and evidence that opal (UGA) encodes selenocysteine (1991), J. Biol. Chem., 266, 22380-22385.
[Berg 1991b] Berg, B.L.; Baron, C.; Stewart, V. Nitrate-inducible formate dehydrogenase in Escherichia coli K-12. II. Evidence that a mRNA stem-loop structure is essential for decoding opal (UGA) as selenocysteine (1991), J. Biol. Chem., 266, 22386-22391.
[Zorn 2013] Zorn, M.; Ihling, C.; Golbik, R.; Sawers, R.; Sinz, A. Selective selC-independent selenocysteine incorporation into formate dehydrogenases (2013), PLoS ONE, 8, e61913.